Ascorbic Acid
Bos taurus, Comparative Toxicogenomics Database, MeSH D001205

Ascorbic Acid results in increased glycation of protein:
- ALB (PMID 26163454)

Ascorbic Acid results in decreased activity of protein:
- XDH (PMID 35395231)

Interactions in context:
- [Arachidonic Acid co-treated with ferrous sulfate co-treated with Ascorbic Acid] affects the metabolism of ALB protein (PMID 16582421)
- Ascorbic Acid inhibits the reaction [ANFT binds to ALB protein] (PMID 2121382)
- [Copper co-treated with Ascorbic Acid co-treated with ALB protein] promotes the reaction [Glyoxal binds to imidazolone] (PMID 17390397)
- [Docosahexaenoic Acids co-treated with ferrous sulfate co-treated with Ascorbic Acid] affects the metabolism of ALB protein (PMID 16582421)
- [Linoleic Acid co-treated with ferrous sulfate co-treated with Ascorbic Acid] affects the metabolism of ALB protein (PMID 16582421)
- Ascorbic Acid inhibits the reaction [perhydroxyl radical results in decreased activity of ALPI protein] (PMID 17705259)
- Ascorbic Acid inhibits the reaction [Reactive Oxygen Species results in decreased activity of ALPI protein] (PMID 17705259)
- Ascorbic Acid inhibits the reaction [[4-hydroxy-2-nonenal results in decreased activity of GCH1 protein] which results in decreased chemical synthesis of sapropterin] (PMID 17872449)
- Ascorbic Acid inhibits the reaction [4-hydroxy-2-nonenal results in increased degradation of GCH1 protein] (PMID 17872449)
- Ascorbic Acid inhibits the reaction [cupric chloride promotes the reaction [S100B protein binds to S100B protein]] (PMID 10666291)

Effects on cell and tissue processes:
- Ascorbic Acid affects positive regulation of male gonad development, in Genitalia, Male (PMID 24897786)
